Target: GINS3
Organism: Homo sapiens
Identifier: Q9BRX5
Protein name: DNA replication complex GINS protein PSF3

Regulation collected from pathway and interaction resources:
E2F1 (Transcription factor E2F1) induces transcription of GINS3 [RegNetwork, TRED, TRRUST, DoRothEA confidence A; PMID 17127213]
Binding partners, no direction known: MCM2 [DIP, HINT, Lit-BM-17; PMID 19805216, 33961781, 26186194]; VAC14 [HINT, HuRI, IntAct; PMID 26871637, 32296183]

Intercellular roles and location: intracellular